Curated chemical-gene interactions, Comparative Toxicogenomics Database
Organism: Ovis aries

The compound analog results in decreased activity of protein:
- PTGS2 (PMID 24412305)

Compound: Thiazolidines (MeSH D053778)
